MNXR159778: Lactonization of hydroxy metabolite of nifedipine in hepatocytes

Reaction: Lactone form of nifedipine (MNXM1093428) + H2O (WATER) = Hydroxy metabolite of nifedipine (MNXM1093430)
Not balanced or not checked.

The same reaction in each source database:
- BiGG NFDLAChc (Lactonization of hydroxy metabolite of nifedipine in hepatocytes): H2O H2O + Lactone form of nifedipine = H+ + Hydroxy metabolite of nifedipine
